Reaction: (3S)-2,3-epoxy-2,3-dihydrosqualene mutase (cyclizing, alpha-seco-amyrin-forming)
KEGG reaction R09912

Equation:
(S)-2,3-Epoxysqualene <=> alpha-seco-Amyrin

Compounds:
- (S)-2,3-Epoxysqualene (C01054, C30H50O)
- alpha-seco-Amyrin (C20191, C30H50O)

Substrate-product pairs:
- (S)-2,3-Epoxysqualene / alpha-seco-Amyrin (RC02717)

Pathways:
- Sesquiterpenoid and triterpenoid biosynthesis (map00909)

Enzymes:
- alpha-seco-amyrin synthase (EC 5.4.99.52)

Orthologs:
- seco-amyrin synthase (PEN6, K16204): Arabidopsis AT1G78500

Cross-references:
- RHEA: 31874
